# C1y-C2y:*-*:C1y+C1z+C2y-C1y+C1z+C2y; C2y-C5x:*-*:C1z+C2y+O1a-C1z+C2y+O5x
KEGG reaction class RC02461 (atom-type changes at the reaction centre, the different atoms and the matched atoms)

Substrate-product pairs
* Oxytetracycline / 5a,11a-Dehydrooxytetracycline

Reactions
* Oxytetracycline + Coenzyme F420 <=> 5a,11a-Dehydrooxytetracycline + Reduced coenzyme F420 (R09192)

Pathways
* Tetracycline biosynthesis (rn00253)
* Biosynthesis of type II polyketide products (rn01057)
* Metabolic pathways (rn01100)
* Biosynthesis of secondary metabolites (rn01110)

Orthologs
* 5a,11a-dehydrotetracycline reductase [EC:1.3.98.4] (K21301)
